Pathway figure: Sterol/steroid biosynthesis in plant and in human
Paper: Mutations in the 3β-Hydroxysterol Δ24-Reductase Gene Cause Desmosterolosis, an Autosomal Recessive Disorder of Cholesterol Biosynthesis. Hans R. Waterham, et al. Am J Hum Genet. 2001 Oct;69(4):685-694. PMC1226055, F2
Candidate Homo sapiens genes, from OCR of the figure and alias matching: EVC, DHCR24

Caption: Sterol/steroid biosynthesis in plant and in human. A, DWF1 function in the biosynthetic pathway for plant sterols and steroids (brassinolide). The enzyme catalyzes both the isomerization of the Δ24(28) bond into a Δ24(25) bond and the subsequent reduction of the Δ24(25) bond from plant-sterol intermediates 24-methylenecholesterol and isofucosterol, to produce campesterol (plant-steroid precursor) and sitosterol (major plant sterol), respectively. B, Reduction, by DWF1, of the Δ24(25) bond from plant-sterol intermediates, which resembles the reduction, catalyzed by DHCR24 and required for the synthesis of cholesterol, of the Δ24 bond from desmosterol.
